5-(3-bromophenyl)-1,3-dihydro-2H-benzofuro(3,2-e)-1,4-diazepin-2-one
Mus musculus, Comparative Toxicogenomics Database, MeSH C587048

Effects on cell and tissue processes:
- [5-(3-bromophenyl)-1,3-dihydro-2H-benzofuro(3,2-e)-1,4-diazepin-2-one results in decreased expression of P2RX4 protein] which results in increased cognition, in Brain, Hippocampus (PMID 37301120)
- 5-(3-bromophenyl)-1,3-dihydro-2H-benzofuro(3,2-e)-1,4-diazepin-2-one results in increased cognition, in Brain, Hippocampus (PMID 37301120)
- 5-(3-bromophenyl)-1,3-dihydro-2H-benzofuro(3,2-e)-1,4-diazepin-2-one inhibits the reaction [[Adenosine Triphosphate co-treated with Ivermectin] results in increased positive regulation of cytosolic calcium ion concentration], in Microglia, Cell Line, Transformed (PMID 30545933)
